Compound: Fumiquinazoline C
KEGG compound C22148

## Properties
  Formula: C24H21N5O4
  Exact mass: 443.1594
  Mol weight: 443.45

## Reactions
  Fumiquinazoline A + Oxygen <=> Fumiquinazoline C + Hydrogen peroxide (R12420, EC 1.5.3.-)
  Fumiquinazoline C <=> Fumiquinazoline D (R12421)

## Pathways
  Biosynthesis of various other secondary metabolites (map00997)
  Metabolic pathways (map01100)
  Biosynthesis of secondary metabolites (map01110)

## Modules
  Fumiquinazoline biosynthesis, tryptophan + alanine + anthranilate => fumiquinazoline (M00901)

## Cross-references
  PubChem: 405226339
